Lipoprotein biosynthesis (diacylglyceryl transfer) in Clostridium botulinum (strain Kyoto / Type A2)

Class: Protein modification

Member: Phosphatidylglycerol--prolipoprotein diacylglyceryl transferase, gene lgt (CLM_3620), UniProt C1FL83, EC 2.5.1.145
  L-cysteinyl-[prolipoprotein] + a 1,2-diacyl-sn-glycero-3-phospho-(1'-sn-glycerol) = an S-1,2-diacyl-sn-glyceryl-L-cysteinyl-[prolipoprotein] + sn-glycerol 1-phosphate + H(+) [RHEA:56712]
  Location: Cell membrane; Multi-pass membrane protein
  Evidence for the pathway: by sequence model
